XPC inhibits NSCLC cell proliferation and migration by enhancing E-Cadherin expression
XPC inhibits NSCLC cell proliferation and migration by enhancing E-Cadherin expression. Tiantian Cui, et al. Oncotarget. 2015 Apr 30;6(12):10060-10072. PMC4496340, F7

The deficiency of XPC induces the accumulation of the endogenous DNA damage, which activates the ERK pathway. The activated ERK pathway then enhances the expression of Snail, which further represses the expression of E-Cadherin. Decreased expression of E-Cadherin by XPC silencing leads to a promotion of lung cancer cell proliferation and metastasis.

Automatic matches of the figure's words to Homo sapiens gene names (unchecked): MAPK1, XPC, SNAI1, CDH1, MAPK3
